MNXR166800: 1,8-cineole 2-exo-monooxygenase

Reaction: reduced [NADPH--hemoprotein reductase] (MNXM1090405) + 1,8-cineole (MNXM734504) + O2 (MNXM735438) = oxidized [NADPH--hemoprotein reductase] (MNXM1090406) + 2-exo-hydroxy-1,8-cineole (MNXM1108171) + H2O (WATER)
Not balanced or not checked.
Compounds:
- reduced [NADPH--hemoprotein reductase] (MNXM1090405; rheaG:11964)
- 1,8-cineole (MNXM734504; chebi:27961), C10H18O, charge 0, SMILES CC1(C)O[C@]2(C)CC[C@H]1CC2
- O2 (MNXM735438; chebi:15379), O2, charge 0, SMILES O=O
- oxidized [NADPH--hemoprotein reductase] (MNXM1090406; rheaG:11965)
- 2-exo-hydroxy-1,8-cineole (MNXM1108171; chebi:16271), C10H18O2, charge 0, SMILES CC1(C)O[C@]2(C)CC[C@H]1C[C@@H]2O
- H2O (WATER; mnx:WATER), H2O, charge 0, SMILES [H]O[H]
EC numbers: 1.14.14.56 (1,8-cineole 2-exo-monooxygenase)

The same reaction in each source database:
- Rhea 32895: 1,8-cineole + reduced [NADPH--hemoprotein reductase] + O2 = 2-exo-hydroxy-1,8-cineole + oxidized [NADPH--hemoprotein reductase] + H2O + H(+)
